biogenesis of lysosome-related organelles complex 1 subunit VAB2
KEGG ortholog K22242
Symbol: VAB2

[Functional classification]
- KEGG Orthology (KO) > Brite Hierarchies > Protein families: genetic information processing > Membrane trafficking
- Membrane trafficking > Endosome - Lysosome transport > Others > BLOC-1 complex (yeast)

[Genes in model organisms]
- Saccharomyces cerevisiae (budding yeast): VAB2

[References]
- Pan X et al. Nucleus-vacuole junctions in Saccharomyces cerevisiae are formed through the direct interaction of Vac8p with Nvj1p. Mol Biol Cell 11:2445-57 (2000) PMID:10888680
